# PLK3 (polo like kinase 3)

Organism: Homo sapiens
Source: PhosphoSitePlus regulatory sites

Modified sites with a known effect (3):
- K106 monomethylation: AKPHQREkILNEIEL | function: phosphorylation | process: carcinogenesis, induced; cell motility, induced; signaling pathway regulation | note: chemoresistant breast cancer stem-like cells (BCSCs) LINC00115 activates the HIF1-alpha pathway and enhances BCSC properties, HIFa, in turn, upregulates ALKBH5 to demethylate LINC00115, prognostic factor for metastatic breast cancer patients | PMID 38520019
- K200 monomethylation: ITENMELkVGDFGLA | function: phosphorylation | process: carcinogenesis, induced; cell motility, induced; signaling pathway regulation | note: chemoresistant breast cancer stem-like cells (BCSCs) LINC00115 activates the HIF1-alpha pathway and enhances BCSC properties, HIFa, in turn, upregulates ALKBH5 to demethylate LINC00115, prognostic factor for metastatic breast cancer patients | PMID 38520019
- T219 phosphorylation: PPEQRKKtICGTPNY | domain Pkinase | function: enzymatic activity, inhibited | PMID 32575753

Protein type: EC 2.7.11.21; KINASE; Kinase, protein; Nucleolus; Protein kinase, Other; Protein kinase, Ser/Thr (non-receptor)
UniProt: Q9H4B4
